Biosynthesis of deimino-antipain in Streptomyces albulus

Organism: Streptomyces albulus (NCBI taxon 1971)
Biosynthetic class: NRPS, Type I
Locus: LWBU01000384.1, positions 224545-240028
Annotation: completeness unknown, quality questionable.

Compounds
deimino-antipain: C27H43N9O7, 605.6970 Da; SMILES CC(C)[C@@H](C(=O)NC(CCCN=C(N)N)C=O)NC(=O)[C@H](CCCNC(=O)N)NC(=O)N[C@@H](CC1=CC=CC=C1)C(=O)O; bioactivity: inhibitor; structure evidence: NMR [url:https://doi.org/10.1021/jacs.6b06848]; database ids npatlas:NPA022822

Genes, in cluster order
A4V12_31625 (OAL11431.1; 364 aa, + strand): hydrolase. predicted role: biosynthetic, additional; domains Peptidase_S9
A4V12_31630 (OAL11432.1; 438 aa, + strand): MFS transporter. predicted role: transport
A4V12_31635 (OAL11433.1; 472 aa, + strand): non-ribosomal peptide synthetase. predicted role: biosynthetic, additional; domains Condensation
A4V12_31640 (OAL11434.1; 68 aa, - strand): hypothetical protein
A4V12_31645 (OAL11435.1; 1119 aa, + strand): non-ribosomal peptide synthetase. predicted role: biosynthetic; domain order Condensation_LCL - AMP-binding - PCP
A4V12_31650 (OAL11436.1; 645 aa, + strand): hypothetical protein. predicted role: biosynthetic; domain order AMP-binding - PCP
A4V12_31655 (OAL11475.1; 626 aa, + strand): non-ribosomal peptide synthetase module. predicted role: biosynthetic; domain order AMP-binding - PCP
A4V12_31660 (OAL11476.1; 980 aa, + strand): non-ribosomal peptide synthetase/polyketide synthase. predicted role: biosynthetic, additional; domain order Condensation_LCL - PCP - PKS_KR
A4V12_31665 (OAL11437.1; 158 aa, + strand): regulator

Assembly line
Modules named Unk have no recorded position, so they may be out of order or listed twice.
Module Unk01 on A4V12_31645 (NRPS type1): adenylation selecting arginine
Module Unk02 on A4V12_31650 (NRPS type1): adenylation selecting phenylalanine
Module Unk03 on A4V12_31655 (NRPS type1): adenylation selecting valine

References: PMID 27797509, url:https://doi.org/10.1021/jacs.6b06848